Redox metabolism

Organism: Babesia bovis T2Bo
Source: Library of Apicomplexan Metabolic Pathways (LAMP)

Enzymes:
- Peroxiredoxin; EC Number: 1.11.1.15; Gene id: BBOV_I004500
- Peroxiredoxin; EC Number: 1.11.1.15; Gene id: BBOV_II004970
- Peroxiredoxin; EC Number: 1.11.1.15; Gene id: BBOV_IV005180
- Peroxiredoxin; EC Number: 1.11.1.15; Gene id: BBOV_IV010730
- Superoxide dismutase (Fe); EC Number: 1.15.1.1; Gene id: BBOV_IV011480
- Ribonucleotide di-P reductase; EC Number: 1.17.4.1; Gene id: BBOV_I004870
- Ribonucleotide di-P reductase; EC Number: 1.17.4.1; Gene id: BBOV_IV006460
- Ribonucleotide di-P reductase; EC Number: 1.17.4.1; Gene id: BBOV_IV010610
- Thioredoxin reductase; EC Number: 1.8.1.9; Gene id: BBOV_I002190
- Glutathione S-transferase; EC Number: 2.5.1.18; Gene id: BBOV_IV006320
- Glutathione S-transferase; EC Number: 2.5.1.18; Gene id: BBOV_IV006330
- gamma-Glutamylcysteine synthetase; EC Number: 6.3.2.2; Gene id: BBOV_I002580
- Glutathione synthase; EC Number: 6.3.2.3; Gene id: BBOV_IV004820
- Thioredoxin; EC Number: none; Gene id: BBOV_II003650
- Glutaredoxin; EC Number: none; Gene id: BBOV_II007360
- Glutaredoxin; EC Number: none; Gene id: BBOV_II007430
- Thioredxin; EC Number: none; Gene id: BBOV_III004570
- Thioredoxin; EC Number: none; Gene id: BBOV_III011040
- Thioredxin; EC Number: none; Gene id: BBOV_IV000170
- Thioredoxin; EC Number: none; Gene id: BBOV_IV002330
- Thioredoxin; EC Number: none; Gene id: BBOV_IV003150
- Glutaredoxin; EC Number: none; Gene id: BBOV_IV004320
- Thioredxin; EC Number: none; Gene id: BBOV_IV006740
- Thioredxin; EC Number: none; Gene id: BBOV_IV007040
- Thioredoxin; EC Number: none; Gene id: BBOV_IV011170

Redox metabolism is an important metabolic pathway in all apicomplexans. This pathway shows the series of oxidation/reduction activities involved in removal of oxidative radicals such as superoxide anions, hydrogen peroxide and other toxic nucleophiles produced from different metabolic reactions. These reactive oxygen species cause oxidative damage to DNA, lipids and proteins. There are several antioxidant systems present in cells to protect them from these damages. This includes enzymes such as superoxide dismutase which reduces superoxide anion to H2O2 and catalase which reduces H2O2 to water and oxygen. The enzyme peroxiredoxin also reduces H2O2. The oxidised peroxiredoxin can be reduced back by thiols such as glutathione and thioredoxin. The glutathione system consists of glutathione and the enzymes glutathione peroxidase, glutathione reductase and glutathione S-transferase [1]. Glutathione is a tripeptide of glutamine-cysteine-glycine and synthesised de novo in two reactions steps. This glutathione synthesis is also included in this pathway. Glutathione peroxidase and glutathione S-transferase catalyse reduction of oxidative radicals by oxidising glutathione. Glutathione can be reduced back by glutathione reductase [1]. Although glutathione synthase and glutathione S-transferase are present in Piroplasma species, glutathione peroxidase and glutathione reductase are absent in the gene models. Another redox protein thioredoxin is important in reduction of ribonucleotides to deoxyribonucleotides and its partner thioredoxin reductase catalyses reduction of oxidised thioredoxin using NADPH as electron donor. Catalase is also absent in Piroplasma species.
